EC 2.3.1.49: deacetyl-[citrate-(pro-3S)-lyase] S-acetyltransferase (BRENDA)
Synonyms: acetyltransferase, citrate lyase, deacetyl-[citrate-(pro-3S)-lyase] acetyltransferase, S-acetyl phosphopantetheine:deacetyl citrate lyase S-acetyltransferase
MetaCyc pathways: citrate lyase activation

Singh, M.; Böttger, B.; Stewart, C.; Brooks, G.C.; Srere, P.A. S-Acetyl phosphopantetheine: deacetyl citrate lyase S-acetyl transferase from Klebsiella aerogenes (1973), Biochem. Biophys. Res. Commun., 53, 1-9.
Organisms: Klebsiella aerogenes
Substrates and products: S-acetylphosphopantetheine + deacetyl-[citrate-oxaloacetate-lyase((pro-3S)-CH2COO---acetate)] -> phosphopantetheine + [citrate-oxaloacetate-lyase((pro-3S)-CH2COO---acetate)] (product: i.e. active form of EC 4.1.3.6)
Inhibitors (-): N-ethylmaleimide (preincubation of the acetyl transferase with 0.4 mM N-ethylmaleimide results in large decrease of active citrate lyase formed)
Specific activity: 17.4 µmol/min/mg
pH optimum: 7.7
pH range: 6-8 (25% of maximal activity at pH 6, 95% of maximal activity at pH 8)
Temperature optimum: 25 °C (assay at)
Stability: DTT stabilizes
Oxidation stability: O2-sensitive, DTT stabilizes
Purification: partial